Organism: Mus musculus
Assembly: Heterotetramer

Components:
- Casp3 processed chain (Caspase-3, UniProt P70677-PRO_0000004575), 2 copies
- Casp3 processed chain (Caspase-3, UniProt P70677-PRO_0000004576), 2 copies

EC: 3.4.22.56
Evidence: biological system reconstruction evidence based on orthology evidence used in manual assertion (ECO:0005544)
References: PMID 10200555

Complex: Caspase-3 complex
Complex Portal accession: CPX-3803
Also called: Apopain complex; Cysteine protease CPP32 complex; Active Caspase-6; Active CASP6

A thiol protease complex that is activated by Caspase-9 (CPX-3801 and CPX-3824) and is one of the main effector caspases in mammalian cells. Cleaves and activates Caspase-6 (CPX-3944), Caspase-7 (CPX-3947) and Caspase-9. At the onset of apoptosis it proteolytically cleaves poly[ADP-ribose] polymerase 1 (PARP1, P11103) at a '214-Asp-|-Gly-215' bond. It is also the primary activator of apoptotic DNA fragmentation through inactivation of DNA fragmentation factor subunit alpha (DFFA - O54786).

Properties: The p17 and p12 subunits are folded into a compact cylinder approximately 40x33x25 A in size, and the folding is dominated by a central six-stranded beta-sheet with five parallel and one antiparallel strands. Strict requirement for an Asp residue at positions P1 and P4. It has a preferred cleavage sequence of Asp-Xaa-Xaa-Asp-|- with a hydrophobic amino-acid residue at P2 and a hydrophilic amino-acid residue at P3, although Val or Ala are also accepted at this position.

Gene Ontology: caspase complex (GO:0008303); cysteine-type endopeptidase activity (GO:0004197); positive regulation of apoptotic DNA fragmentation (GO:1902512); positive regulation of apoptotic process (GO:0043065); extrinsic apoptotic signaling pathway (GO:0097191); intrinsic apoptotic signaling pathway (GO:0097193)